# Prkce, protein kinase C, epsilon (Mus musculus)

Lipid-related gene in the LIPID MAPS Proteome Database (LMP000511). Gene ID 18754. UniProt P16054.

Synonyms: 5830406C15Rik; PKC[e]; PKCepsilon; Pkce; R75156
Map Location: 17 E4 17
EC Number: 2.7.11.13
Catalytic Activity: ATP + a protein = ADP + a phosphoprotein.
Enzyme Regulation: Novel PKCs (PRKCD, PRKCE, PRKCH and PRKCQ) are calcium-insensitive, but activated by diacylglycerol (DAG) and phosphatidylserine. Three specific sites; Thr-566 (activation loop of the kinase domain), Thr-710 (turn motif) and Ser-729 (hydrophobic region), need to be phosphorylated for its full activation.
Function: Calcium-independent, phospholipid- and diacylglycerol (DAG)-dependent serine/threonine-protein kinase that plays essential roles in the regulation of multiple cellular processes linked to cytoskeletal proteins, such as cell adhesion, motility, migration and cell cycle, functions in neuron growth and ion channel regulation, and is involved in immune response, cancer cell invasion and regulation of apoptosis. Mediates cell adhesion to the extracellular matrix via integrin-dependent signaling, by mediating angiotensin-2-induced activation of integrin beta-1 (ITGB1) in cardiac fibroblasts. Phosphorylates MARCKS, which phosphorylates and activates PTK2/FAK, leading to the spread of cardiomyocytes. Involved in the control of the directional transport of ITGB1 in mesenchymal cells by phosphorylating vimentin (VIM), an intermediate filament (IF) protein. In epithelial cells, associates with and phosphorylates keratin-8 (KRT8), which induces targeting of desmoplakin at desmosomes and regulates cell-cell contact. Phosphorylates IQGAP1, which binds to CDC42, mediating epithelial cell-cell detachment prior to migration. During cytokinesis, forms a complex with YWHAB, which is crucial for daughter cell separation, and facilitates abscission by a mechanism which may implicate the regulation of RHOA. In cardiac myocytes, regulates myofilament function and excitation coupling at the Z-lines, where it is indirectly associated with F-actin via interaction with COPB1. During endothelin-induced cardiomyocyte hypertrophy, mediates activation of PTK2/FAK, which is critical for cardiomyocyte survival and regulation of sarcomere length. Plays a role in the pathogenesis of dilated cardiomyopathy via persistent phosphorylation of troponin I (TNNI3). Involved in nerve growth factor (NFG)-induced neurite outgrowth and neuron morphological change independently of its kinase activity, by inhibition of RHOA pathway, activation of CDC42 and cytoskeletal rearrangement. May be involved in presynaptic facilitation by mediating phorbol ester-induced synaptic potentiation. Phosphorylates gamma-aminobutyric acid receptor subunit gamma-2 (GABRG2), which reduces the response of GABA receptors to ethanol and benzodiazepines and may mediate acute tolerance to the intoxicating effects of ethanol. Upon PMA treatment, phosphorylates the capsaicin- and heat-activated cation channel TRPV1, which is required for bradykinin-induced sensitization of the heat response in nociceptive neurons. Is able to form a complex with PDLIM5 and N-type calcium channel, and may enhance channel activities and potentiates fast synaptic transmission by phosphorylating the pore-forming alpha subunit CACNA1B (CaV2.2). Downstream of TLR4, plays an important role in the lipopolysaccharide (LPS)-induced immune response by phosphorylating and activating TICAM2/TRAM, which in turn activates the transcription factor IRF3 and subsequent cytokines production. In differentiating erythroid progenitors, is regulated by EPO and controls the protection against the TNFSF10/TRAIL- mediated apoptosis, via BCL2. May be involved in the regulation of the insulin-induced phosphorylation and activation of AKT1. {ECO:0000269 PubMed:11746497, ECO:0000269 PubMed:12407104, ECO:0000269 PubMed:15949469, ECO:0000269 PubMed:16270034, ECO:0000269 PubMed:16445938, ECO:0000269 PubMed:16757566, ECO:0000269 PubMed:18604201}.
Ptm: Phosphorylation on Thr-566 by PDPK1 triggers autophosphorylation on Ser-729 (By similarity). Phosphorylation in the hinge domain at Ser-350 by MAPK11 or MAPK14, Ser-346 by GSK3B and Ser-368 by autophosphorylation is required for interaction with YWHAB. {ECO:0000250, ECO:0000269 PubMed:15345747, ECO:0000269 PubMed:17611075, ECO:0000269 PubMed:18237277, ECO:0000269 PubMed:18604201}.
Similarity: Belongs to the protein kinase superfamily. AGC Ser/Thr protein kinase family. PKC subfamily. {ECO:0000305}.
Similarity: Contains 1 AGC-kinase C-terminal domain. {ECO:0000305}.
Similarity: Contains 1 C2 domain. {ECO:0000255 PROSITE- ProRule:PRU00041}.
Similarity: Contains 1 protein kinase domain. {ECO:0000255 PROSITE-ProRule:PRU00159}.
Similarity: Contains 2 phorbol-ester/DAG-type zinc fingers. {ECO:0000255 PROSITE-ProRule:PRU00226}.
Subcellular Location: Cytoplasm {ECO:0000250}. Cytoplasm, cytoskeleton {ECO:0000250}. Cell membrane {ECO:0000250}. Cytoplasm, perinuclear region {ECO:0000269 PubMed:17611075}. Nucleus {ECO:0000269 PubMed:17611075}. Note=Translocated to plasma membrane in epithelial cells stimulated by HGF (By similarity). Associated with the Golgi at the perinuclear site in pre-passage fibroblasts. In passaging cells, translocated to the cell periphery. Translocated to the nucleus in PMA-treated cells. {ECO:0000250}.
Subunit: Forms a ternary complex with TRIM63 and GN2BL1. Can form a complex with PDLIM5 and N-type calcium channel. Interacts with COPB1, DGKQ and STAT3 (By similarity). Interacts with YWHAB. {ECO:0000250, ECO:0000269 PubMed:11746497, ECO:0000269 PubMed:18604201}.
KEGG pathways: cGMP-PKG signaling pathway; Inflammatory mediator regulation of TRP channels; MicroRNAs in cancer
GO function: 14-3-3 protein binding (IPI); actin monomer binding (IDA); ATP binding (IEA); calcium-independent protein kinase C activity (IDA); enzyme activator activity (IEA); ethanol binding (IDA); metal ion binding (IEA); protein serine/threonine kinase activity (IDA); receptor activator activity (IDA)
GO process: cell adhesion (IEA); cell cycle (IEA); cell division (IEA); cellular response to ethanol (IGI); cellular response to hypoxia (IDA); chemosensory behavior (TAS); intracellular signal transduction (IEA); lipopolysaccharide-mediated signaling pathway (IMP); locomotory exploration behavior (IGI); macrophage activation involved in immune response (IMP); positive regulation of actin filament polymerization (IDA); positive regulation of cell-substrate adhesion (IMP); positive regulation of cellular glucuronidation (IEA); positive regulation of cytokinesis (ISS); positive regulation of epithelial cell migration (ISS); positive regulation of fibroblast migration (IMP); positive regulation of I-kappaB kinase/NF-kappaB signaling (IMP); positive regulation of insulin secretion (IMP); positive regulation of lipid catabolic process (IMP); positive regulation of MAPK cascade (IDA); positive regulation of mucus secretion (IMP); positive regulation of receptor activity (IDA); positive regulation of synaptic transmission, GABAergic (IMP); positive regulation of wound healing (ISS); protein phosphorylation (IDA); regulation of insulin secretion involved in cellular response to glucose stimulus (IMP); regulation of lipid metabolic process (IMP); regulation of peptidyl-tyrosine phosphorylation (IMP); release of sequestered calcium ion into cytosol (IMP); response to morphine (IMP); TRAM-dependent toll-like receptor 4 signaling pathway (IMP)
GO component: cell periphery (IDA); cytoplasm (IDA); cytoskeleton (IEA); cytosol (IDA); endoplasmic reticulum (IEA); membrane (IDA); mitochondrion (IDA); nucleus (IDA); perinuclear region of cytoplasm (IDA); plasma membrane (IEA)
Domains: AGC-kinase, C-terminal; C2 domain; Diacylglycerol/phorbol-ester binding; Protein kinase C, delta/epsilon/eta/theta types; Protein kinase C, epsilon; Protein kinase C-like, phorbol ester/diacylglycerol-binding domain; Protein kinase domain; Protein kinase, ATP binding site; Protein kinase, C-terminal; Protein kinase-like domain; Serine/threonine-protein kinase, active site; Serine/threonine/dual specificity protein kinase, catalytic domain